Acetone cyanhydrin (cpd01730) in ModelSEED biochemistry

formula C4H7NO, charge 0, mass 85.0; SMILES CC(C)(O)C#N; InChIKey MWFMGBPGAXYFAR-UHFFFAOYSA-N

Synonyms: 2-Hydroxy-2-methylpropanenitrile; 2-Hydroxyisobutyronitrile; 2-Methyllactonitrile; 2-hydroxy-2-methylpropanenitrile; 2-hydroxyisobutyronitrile; Acetone cyanohydrin; acetone cyanohydrin; acetone-cyanohydrin

KEGG C02659; MetaCyc 2-HYDROXY-2-METHYLPROPANENITRILE; ChEBI 15348

Formed in:
- UDP + H+ + Linamarin <=> UDP-glucose + Acetone cyanhydrin (rxn02589, EC 2.4.1.63)
- NADPH + O2 + H+ + Isobutyronitrile => H2O + NADP + Acetone cyanhydrin (rxn24045, EC 1.14.13.-)
- H2O + Linamarin => beta-D-Glucose + Acetone cyanhydrin (rxn24067, EC 3.2.1.21)
- NADPH + O2 + H+ + (Z)-2-methylpropanal-oxime => 2 H2O + NADP + Acetone cyanhydrin (rxn39976)
- 2-hydroxyisobutyramide <=> H2O + Acetone cyanhydrin (rxn42644)
- O2 + Isobutyraldehyde oxime + Reduced flavin <=> 2 H2O + H+ + Acetone cyanhydrin + Flavin (rxn43497, EC 1.14.14.41)
- H2O + Linamarin => D-Glucose + Acetone cyanhydrin (rxn43957)
- O2 + Isobutyronitrile + Reduced flavin <=> H2O + H+ + Acetone cyanhydrin + Flavin (rxn48420)
- H2O + Linustatin => Acetone cyanhydrin + Gentiobiose (rxn48480)
- O2 + Isobutyraldehyde oxime + reduced [NADPH--hemoprotein reductase] <=> 2 H2O + H+ + Acetone cyanhydrin + oxidized [NADPH--hemoprotein reductase] (rxn53227)
- O2 + Isobutyronitrile + reduced [NADPH--hemoprotein reductase] <=> H2O + H+ + Acetone cyanhydrin + oxidized [NADPH--hemoprotein reductase] (rxn53228)
Consumed in:
- Acetone cyanhydrin <=> HCN + Acetone (rxn01131, EC 4.1.2.46)
- Acetone cyanhydrin + UDP-GLUCOSE <=> UDP + H+ + Linamarin (rxn20039, EC 2.4.1.63)
- 2 H2O + Acetone cyanhydrin => NH3 + 2-hydroxy-2-methylpropanoate (rxn46934)